Curated chemical-gene interactions, Comparative Toxicogenomics Database
Organism: Mus musculus

The compound results in decreased expression of mRNA:
- Akt1, C3, Ccl2, Ccl3, Cd40, Csf2, Csf3, Cxcl10, Il6, Tlr4 (PMID 25843059)

The compound results in increased expression of mRNA:
- Cat, Gpx2, Lpar1, Sod1, Sod2 (PMID 25843059)

Interactions in context:
- the compound inhibits the reaction [Lipopolysaccharides results in increased expression of AKT1 mRNA] (PMID 25843059)
- the compound inhibits the reaction [Lipopolysaccharides results in increased expression of C3 mRNA] (PMID 25843059)
- the compound promotes the reaction [Lipopolysaccharides results in increased expression of CAT mRNA] (PMID 25843059)
- the compound inhibits the reaction [Lipopolysaccharides results in increased expression of CCL2 mRNA] (PMID 25843059)
- the compound inhibits the reaction [Lipopolysaccharides results in increased expression of CCL3 mRNA] (PMID 25843059)
- the compound inhibits the reaction [Lipopolysaccharides results in increased expression of CD40 mRNA] (PMID 25843059)
- the compound inhibits the reaction [Lipopolysaccharides results in increased expression of CSF2 mRNA] (PMID 25843059)
- the compound inhibits the reaction [Lipopolysaccharides results in increased expression of CSF3 mRNA] (PMID 25843059)
- the compound inhibits the reaction [Lipopolysaccharides results in increased expression of CXCL10 mRNA] (PMID 25843059)
- the compound inhibits the reaction [Lipopolysaccharides results in increased expression of EGR1 mRNA] (PMID 25843059)
- the compound inhibits the reaction [Lipopolysaccharides results in decreased expression of GPX2 mRNA] (PMID 25843059)
- the compound inhibits the reaction [Lipopolysaccharides results in increased secretion of IL10 protein] (PMID 25843059)
- the compound inhibits the reaction [Lipopolysaccharides results in increased expression of IL1R1 mRNA] (PMID 25843059)
- the compound inhibits the reaction [Lipopolysaccharides results in increased expression of IL6 mRNA] (PMID 25843059)
- the compound inhibits the reaction [Lipopolysaccharides results in increased secretion of IL6 protein] (PMID 25843059)
- the compound inhibits the reaction [Lipopolysaccharides results in increased expression of IRAK1 mRNA] (PMID 25843059)
- the compound inhibits the reaction [Lipopolysaccharides results in increased expression of IRAK2 mRNA] (PMID 25843059)
- the compound promotes the reaction [Lipopolysaccharides results in increased expression of LPAR1 mRNA] (PMID 25843059)
- the compound affects the reaction [Lipopolysaccharides results in increased expression of LTA mRNA] (PMID 25843059)
- the compound inhibits the reaction [Lipopolysaccharides results in increased expression of MAP3K1 mRNA] (PMID 25843059)
- the compound inhibits the reaction [Lipopolysaccharides results in increased expression of MAPK14 mRNA] (PMID 25843059)
- the compound inhibits the reaction [Lipopolysaccharides results in increased expression of MAPK3 mRNA] (PMID 25843059)
- the compound inhibits the reaction [Lipopolysaccharides results in increased expression of NOS2 mRNA] (PMID 25843059)
- the compound inhibits the reaction [Lipopolysaccharides results in increased expression of NOS2 protein] (PMID 25843059)
- the compound inhibits the reaction [Lipopolysaccharides results in increased expression of PTGS2 mRNA] (PMID 25843059)
- the compound inhibits the reaction [Lipopolysaccharides results in increased expression of PTGS2 protein] (PMID 25843059)
- the compound affects the reaction [Lipopolysaccharides affects the localization of RELA protein] (PMID 25843059)
- the compound inhibits the reaction [Lipopolysaccharides results in increased expression of RELA mRNA] (PMID 25843059)
- the compound promotes the reaction [Lipopolysaccharides results in increased expression of SOD1 mRNA] (PMID 25843059)
- the compound promotes the reaction [Lipopolysaccharides results in increased expression of SOD2 mRNA] (PMID 25843059)
- the compound affects the reaction [Lipopolysaccharides results in increased expression of TLR3 mRNA] (PMID 25843059)
- the compound inhibits the reaction [Lipopolysaccharides results in increased expression of TLR4 mRNA] (PMID 25843059)
- the compound inhibits the reaction [Lipopolysaccharides results in increased expression of TNF mRNA] (PMID 25843059)
- the compound inhibits the reaction [Lipopolysaccharides results in increased expression of TNFSF10 mRNA] (PMID 25843059)

Effects on cell and tissue processes:
- the compound inhibits the reaction [Lipopolysaccharides results in increased nitric oxide biosynthetic process], in Macrophages, Cell Line, Transformed (PMID 25843059)
- the compound inhibits the reaction [[Buthionine Sulfoximine co-treated with Tetradecanoylphorbol Acetate] results in increased reactive oxygen species metabolic process], in Macrophages, Cell Line, Transformed (PMID 25843059)
- the compound inhibits the reaction [Buthionine Sulfoximine results in increased reactive oxygen species metabolic process], in Macrophages, Cell Line, Transformed (PMID 25843059)
- the compound inhibits the reaction [Lipopolysaccharides results in increased reactive oxygen species metabolic process], in Macrophages, Cell Line, Transformed (PMID 25843059)
- the compound inhibits the reaction [Tetradecanoylphorbol Acetate results in increased reactive oxygen species metabolic process], in Macrophages, Cell Line, Transformed (PMID 25843059)

Compound: 3,4-dihydroxybenzohydroxamic acid (MeSH C035419)
